2-methoxy-5-methyl-6-(13-methyltetradecyl)-1,4-benzoquinone, 2-methoxy-5-methyl-6-(13-methyltetradecyl)phenol biosynthetic gene cluster from Streptomyces griseus subsp. griseus NBRC 13350 (MIBiG BGC0000282)

Organism: Streptomyces griseus subsp. griseus NBRC 13350 (NCBI taxon 455632)
Biosynthetic class: PKS, Type III (ketide length 4; cyclases srsA)
Locus: AP009493.1, positions 548718-551330
Annotation: completeness unknown, quality questionable.

Compounds
- 2-methoxy-5-methyl-6-(13-methyltetradecyl)-1,4-benzoquinone: class Alkylresorcinol/phloroglucinol polyketide; SMILES C(C1C(=O)C(=CC(C=1C)=O)OC)CCCCCCCCCCCC(C)C; structure evidence: Mass spectrometry [PMID 18364359]
- 2-methoxy-5-methyl-6-(13-methyltetradecyl)phenol: class Alkylresorcinol/phloroglucinol polyketide; SMILES C(C1CC(=CC(C=1C)O)OC)CCCCCCCCCCCC(C)C; structure evidence: Mass spectrometry [PMID 18364359]

Enzyme order: srsA -> srsB -> srsC => 2-Methoxy-5-methyl-6-alkyl-1,4-benzoquinone (C1(C)C(=O)C=C(OC)C(=O)C%91=1.[*]%91) (makes a precursor) [PMID 18364359]

Operon: srsC, srsA, srsB

Genes, in cluster order
- srsC (SGR_470, BAG17299.1): monooxygenase. predicted role: biosynthetic, additional
- srsB (SGR_471, BAG17300.1): methyltransferase. predicted role: biosynthetic, additional
- srsA (SGR_472, BAG17301.1): type-III PKS. predicted role: biosynthetic; domains Chal_sti_synt_N, Chal_sti_synt_C

References: PMID 18375553, PMID 18364359, PMID 18310036